MNXR156000: Dopamine 4-O-Sulfotransferase

Reaction: adenosine 3',5'-bisphosphate + dopamine 4-O-sulfate + H(+) = 3'-phosphoadenylyl sulfate + dopamine
Mass and charge balanced.
Compounds:
- adenosine 3',5'-bisphosphate (MNXM1103458; chebi:58343), C10H11N5O10P2, charge -4, SMILES NC1=NC=NC2=C1N=CN2[C@@H]1O[C@H](COP(=O)([O-])[O-])[C@@H](OP(=O)([O-])[O-])[C@H]1O
- dopamine 4-O-sulfate (MNXM17397; chebi:133529), C8H11NO5S, charge 0, SMILES [NH3+]CCC1=CC(O)=C(OS(=O)(=O)[O-])C=C1
- H(+) (MNXM1; mnx:PROTON), H, charge 1, SMILES [H+]
- 3'-phosphoadenylyl sulfate (MNXM1104555; chebi:58339), C10H11N5O13P2S, charge -4, SMILES NC1=NC=NC2=C1N=CN2[C@@H]1O[C@H](COP(=O)([O-])OS(=O)(=O)[O-])[C@@H](OP(=O)([O-])[O-])[C@H]1O
- dopamine (MNXM205; chebi:59905), C8H12NO2, charge 1, SMILES [NH3+]CCC1=CC=C(O)C(O)=C1

The same reaction in each source database:
- BiGG DOPASULT4 (Dopamine 4-O-Sulfotransferase): H+ + Adenosine 3',5'-bisphosphate + Dopamine 4-O-Sulphate = 3'-Phosphoadenylyl sulfate + Dopamine
- Rhea 67884: dopamine + 3'-phosphoadenylyl sulfate = dopamine 4-O-sulfate + adenosine 3',5'-bisphosphate + H(+)
- VMH DOPASULT4: Phosphoadenosine phosphosulfate + Dopamine => h + adenosine 3,5-bismonophosphate(4-) + Dopamine 4-O-Sulphate
